A glycan

## Properties
- Mass: 674.6
- Composition: (Gal)1 (GlcNAc)1 (Neu5Ac)1

## Classification
- Glycan epitopes [br08111.html]
- Cancer-associated carbohydrates [br08441.html] > Lewis / Cad antigen

This glycan is Sialyllact-N-tetraose.
KEGG glycan G00825
Also called: Sialyl Lewis c antigen; (Gal)1 (GlcNAc)1 (Neu5Ac)1

## Comment
- Tumor marker: CA50, DUPAN-2

## Cross-references
- CCSD
- :
- 1823
- 15264
- 15953
- 19449
- 21662
- 22771
- 24417
- 24433
- 30264
- 30829
- 31618
- 31652
- 32462
- 38325
- 38670
- 41583
- 42771
- 42795
- 44783
- 45099
- 45897
- 46229
- 46407
- 46709
- 49341
- 49540
- 50817
- GlyTouCan:
- G59168YE
- JCGGDB:
- JCGG-STR003759
